Reaction class: N1a-N1b:*-C1a:R-R
KEGG reaction class RC01536 (atom-type changes at the reaction centre, the different atoms and the matched atoms)

## Substrate-product pairs
* Amine / Methylated amine

## Reactions
* S-Adenosyl-L-methionine + Amine <=> S-Adenosyl-L-homocysteine + Methylated amine (R02808)
